Pathway figure: Mechanical regulation of bone remodeling
Paper: Mechanical regulation of bone remodeling. Lijun Wang, et al. Bone Res. 2022;10:16. PMC8857305, F3
Automatic matches of the figure's words to Homo sapiens gene names (unchecked): SRC, GPR68, PTH1R, RHO, PIEZO1, SMO, SUFU, TRPV4
Automatic matches of the figure's words to Mus musculus gene names (unchecked): Src, mn, Gpr68, Pth1r, Rho, Gy, Piezo1, Smo, Sufu, Trpv4

Caption: Specific mechanosensitive structures. a Focal adhesions. Focal adhesions connect ECM mechanical signals to the cytoskeleton, affecting cytoskeletal arrangement and crosslinking. b Cilium. Cilia usually coordinate with the Hedgehog (Hh) signaling pathway to transmit mechanical signals. c GPCRs. GPCRs containing a C-terminal helix 8 can sense mechanical stimuli. Activation of the GPCR initiates a series of signal transductions, including the Rho-Rock and PLC-IP3 pathways. d Ion channels. Activation of ion channels by mechanical stimuli elicits specific ion flow, especially calcium influx, to modulate downstream signaling pathways.
